# The Unknown IT-2 (UIT2) Family (TC 9.B.49)

Transporter Classification Database family. Class 9: Incompletely Characterized Transport Systems; subclass 9.B: Putative transport proteins.

The UIT2 family is a constituent of the IT superfamily (Lolkema and Slotboom, 2003; Prakash et al., 2003; Rabus et al., 1999). It is the st311/AitB family of Lolkema and Slotboom (2003). It consists of proteins from Gram-negative and Gram-positive bacteria (e.g., Fusobacterium, Clostridium, Bacillus, Azotobacter and Pseudomonas species). The proteins are of about 450 aas with 11-12 putative TMSs. Closest functionally-characterized homologues are in the GntP (TC #2.A.8) family.